Oxidative phosphorylation in Lemur catta (Ring-tailed lemur)

Class: Energy metabolism

Member: Cytochrome c oxidase subunit 1, gene MT-CO1, UniProt Q8LX30, EC 7.1.1.9
  4 Fe(II)-[cytochrome c] + O2 + 8 H(+)(in) => 4 Fe(III)-[cytochrome c] + 2 H2O + 4 H(+)(out) [RHEA:11436]
  Cofactors: heme, Cu cation
  Location: Mitochondrion inner membrane; Multi-pass membrane protein
  Evidence for the pathway: by similarity
